Pathway: phospholipid metabolism
Organism: Levilactobacillus brevis (strain ATCC 367 / BCRC 12310 / CIP 105137 / JCM 1170 / LMG 11437 / NCIMB 947 / NCTC 947) (Lactobacillus brevis)

Class: Lipid metabolism

Member: Phosphate acyltransferase, gene plsX (LVIS_0954), UniProt Q03RT4, EC 2.3.1.274
  a fatty acyl-[ACP] + phosphate = an acyl phosphate + holo-[ACP] [RHEA:42292]
  Location: Cytoplasm
  Function: Catalyzes the reversible formation of acyl-phosphate (acyl-PO(4)) from acyl-[acyl-carrier-protein] (acyl-ACP). This enzyme utilizes acyl-ACP as fatty acyl donor, but not acyl-CoA.
  Evidence for the pathway: by sequence model
Member: Glycerol-3-phosphate acyltransferase, gene plsY (LVIS_0803), UniProt Q03S76, EC 2.3.1.275
  an acyl phosphate + sn-glycerol 3-phosphate = a 1-acyl-sn-glycero-3-phosphate + phosphate [RHEA:34075]
  Location: Cell membrane; Multi-pass membrane protein
  Evidence for the pathway: by sequence model
